Reaction: 3-D-glucosyl-1,2-Diacylglycerol (n-C18 2) + UDP = UDP-alpha-D-glucose + 1,2-Diacyl-sn-glycerol (dioctadec-9-12-dienoyl, n-C18 2)
Not balanced or not checked.

The same reaction in each source database:
- BiGG: H+ + UDP C9H11N2O12P2 + 3-D-glucosyl-1,2-Diacylglycerol (n-C18 2) = UDPglucose + 1,2-Diacyl-sn-glycerol (dioctadec-9-12-dienoyl, n-C18 2)

Names: UDPglucose:1,2-diacylglycerol 3-beta-D-glucosyltransferase (n-C18 2)

Source identifiers: BiGG 12MGDG182_9_12
MetaNetX MNXR153777
